Data on one enzyme class from the literature (BRENDA)
Reaction: ATP + N-acetyl-L-aspartate + L-glutamate = ADP + phosphate + N-acetyl-L-aspartyl-L-glutamate
Natural substrates and products in Mus musculus: ATP + N-acetyl-L-aspartate + L-glutamate -> ADP + phosphate + N-acetyl-L-aspartyl-L-glutamate [Collard 2010, Lodder-Gadaczek 2011, Becker 2010]
Substrates and products in Mus musculus: ATP + N-acetyl-L-aspartate + citrate -> ? [Collard 2010]; ATP + N-acetyl-L-aspartate + L-glutamate -> ADP + phosphate + N-acetyl-L-aspartyl-L-glutamate (isoform RIMKLA also catalyses the synthesis of beta-citryl-L-glutamate with an activity that is 75fold lower than its N-acetyl-L-aspartyl-L-glutamate synthase activity) [Collard 2010]; ATP + N-acetyl-L-aspartate + L-glutamate -> ADP + phosphate + N-acetyl-L-aspartyl-L-glutamate (isoform RIMKLB catalyses the synthesis of beta-citryl-L-glutamate and N-acetyl-L-aspartyl-L-glutamate at nearly equal rates, cf. EC 6.3.1.17, beta-citrylglutamate synthase) [Collard 2010]
Cofactors in Mus musculus: ATP [Collard 2010, Lodder-Gadaczek 2011, Becker 2010]
Activators (+) in Mus musculus: dithiothreitol (stimulates) [Collard 2010]; dithiothreitol (the enzyme is markedly stimulated by dithiothreitol, which increases the activity by about 5fold) [Collard 2010]
KM in Mus musculus: 0.0096 mM for ATP (pH 8.0, 30°C) [Collard 2010]; 0.065 mM for ATP (pH 8.0, 30°C) [Collard 2010]; 0.065 mM for ATP (with 5 mM MgATP, at pH 8.0 and 37°C) [Collard 2010]; 0.73 mM for L-glutamate (pH 8.0, 30°C) [Collard 2010]; 0.87 mM for citrate (at pH 8.0 and 37°C) [Collard 2010]; 0.88 mM for L-glutamate (pH 8.0, 30°C) [Collard 2010]; 0.88 mM for L-glutamate (at pH 8.0 and 37°C) [Collard 2010]; 1.48 mM for N-acetyl-L-aspartate (pH 8.0, 30°C) [Collard 2010]; 1.48 mM for N-acetyl-L-aspartate (at pH 8.0 and 37°C) [Collard 2010]; 4.59 mM for N-acetyl-L-aspartate (pH 8.0, 30°C) [Collard 2010]
kcat in Mus musculus: 2.6 s-1 for N-acetyl-L-aspartate (pH 8.0, 30°C) [Collard 2010]; 2.6 s-1 for N-acetyl-L-aspartate (at pH 8.0 and 37°C) [Collard 2010]; 3 s-1 for N-acetyl-L-aspartate (pH 8.0, 30°C) [Collard 2010]
Specific activity in Mus musculus: 1.09 µmol/min/mg (pH 8.0, 30°C, formation of N-acetyl-L-aspartyl-L-glutamate) [Collard 2010]; 1.4 µmol/min/mg (pH 8.0, 30°C, formation of N-acetyl-L-aspartyl-L-glutamate) [Collard 2010]
Localisation in Mus musculus: cytosol [Lodder-Gadaczek 2011]
Source tissue in Mus musculus: central nervous system [Collard 2010]; dorsal root ganglion [Collard 2010]; placenta [Collard 2010]; spinal cord [Collard 2010, Lodder-Gadaczek 2011, Becker 2010]; testis [Collard 2010, Lodder-Gadaczek 2011]; brain [Lodder-Gadaczek 2011, Becker 2010]; brain stem [Lodder-Gadaczek 2011]; cerebellum [Lodder-Gadaczek 2011]; forebrain [Lodder-Gadaczek 2011]; kidney [Lodder-Gadaczek 2011]; sciatic nerve [Lodder-Gadaczek 2011]; thymus [Lodder-Gadaczek 2011]; astrocyte [Becker 2010]; heart (very low expression) [Becker 2010]; the enzyme is undetectable in liver [Becker 2010]; primary culture [Becker 2010]; skeletal muscle [Becker 2010]; skin (very low expression) [Becker 2010]; spleen (very low expression) [Becker 2010]; testis (highest expression) [Becker 2010]; thymus (high expression) [Becker 2010]
Subunits in Mus musculus: x * 42000, SDS-PAGE [Collard 2010, Lodder-Gadaczek 2011]; x * 43000, SDS-PAGE [Collard 2010]; x * 43000, contains at least six subunits, SDS-PAGE [Collard 2010]
Molecular weight in Mus musculus: 42000 Da (x * 42000, SDS-PAGE) [Collard 2010, Lodder-Gadaczek 2011]; 43000 Da (x * 43000, SDS-PAGE) [Collard 2010]; 43000 Da (x * 43000, contains at least six subunits, SDS-PAGE) [Collard 2010]
pH optimum in Mus musculus: 8 [Collard 2010]; 8 (assay at) [Collard 2010]
Temperature optimum in Mus musculus: 30 °C (assay at) [Collard 2010]
Cloning in Mus musculus: expressed in bacteria or HEK293T cells [Collard 2010]; expressed in Escherichia coli [Collard 2010]; expressed in Escherichia coli BL21(DE3)pLysS cells and in HEK-293T cells [Collard 2010]; expressed as FLAG epitope-tagged protein in HEK-293T and CHO-K1 cells [Lodder-Gadaczek 2011]; expressed in CHO-K1 and HEK-293T cells [Becker 2010]
Purification in Mus musculus: DEAE-Sepharose column chromatography, Q-Sepharose column chromatography, and S-200 gel filtration [Collard 2010]
Natural substrates and products in Rattus norvegicus: ATP + N-acetyl-L-aspartate + L-glutamate -> ADP + phosphate + N-acetyl-L-aspartyl-L-glutamate [Gehl 2004]
Cofactors in Rattus norvegicus: ATP [Gehl 2004]
Source tissue in Rattus norvegicus: astrocyte [Gehl 2004]; cerebral cortex [Gehl 2004]; glia (cerebellar glia cell) [Gehl 2004]; neuron (cerebellar neuron) [Gehl 2004]; spinal cord [Gehl 2004]

Enzyme: EC 6.3.2.41: N-acetylaspartylglutamate synthase.
Class: Ligases > Forming carbon-nitrogen bonds > Acid—amino-acid ligases (peptide synthases)
Synonyms: N-acetylaspartylglutamate synthetase, N-acetylaspartylglutamate synthetase II, NAAG synthetase, NAAGS, NAAGS-II, RIMKLA, RIMKLB
Protein in Mus musculus: Rimkla (Q6PFX8), Rimklb (Q80WS1) [Collard 2010]; studied in [Lodder-Gadaczek 2011, Becker 2010]
Names used in Mus musculus: N-acetylaspartylglutamate synthetase [Collard 2010, Becker 2010]; NAAG synthetase [Collard 2010, Becker 2010]; NAAGS [Collard 2010, Becker 2010]; RIMKLA [Collard 2010]; RIMKLA (gene name, ambiguous) [Collard 2010]; RIMKLB (gene name, ambiguous) [Collard 2010]; N-acetylaspartylglutamate synthetase II [Lodder-Gadaczek 2011]; NAAGS-II [Lodder-Gadaczek 2011]
Protein in Rattus norvegicus: studied in [Gehl 2004]
Names used in Rattus norvegicus: N-acetylaspartylglutamate synthetase [Gehl 2004]; NAAG synthetase [Gehl 2004]

References:
[Collard 2010] Collard, F.; Stroobant, V.; Lamosa, P.; Kapanda, C.N.; Lambert, D.M.; Muccioli, G.G.; Poupaert, J.H.; Opperdoes, F.; van Schaftingen, E. Molecular identification of N-acetylaspartylglutamate synthase and beta-citrylglutamate synthase (2010), J. Biol. Chem., 285, 29826-29833.
[Lodder-Gadaczek 2011] Lodder-Gadaczek, J.; Becker, I.; Gieselmann, V.; Wang-Eckhardt, L.; Eckhardt, M. N-Acetylaspartylglutamate synthetase II synthesizes N-acetylaspartylglutamylglutamate (2011), J. Biol. Chem., 286, 16693-16706.
[Becker 2010] Becker, I.; Lodder, J.; Gieselmann, V.; Eckhardt, M. Molecular characterization of N-acetylaspartylglutamate synthetase (2010), J. Biol. Chem., 285, 29156-29164.
[Gehl 2004] Gehl, L.M.; Saab, O.H.; Bzdega, T.; Wroblewska, B.; Neale, J.H. Biosynthesis of NAAG by an enzyme-mediated process in rat central nervous system neurons and glia (2004), J. Neurochem., 90, 989-997.